Organism: Homo sapiens

Regulation collected from pathway and interaction resources:
1. MYC (Myc proto-oncogene protein) regulates transcription of [this gene product] [ENCODE-distal, HTRIdb; PMID 18414489]

Intercellular roles and location: intracellular

Target: RNASEH2A
Identifier: O75792
Protein name: Ribonuclease H2 subunit A